Richieri-Costa-Pereira syndrome
KEGG disease H02503
Category: Congenital malformation

Richieri-Costa-Pereira syndrome (RCPS) is a rare autosomal recessive disorder characterized by short stature, Robin sequence, cleft mandible, and limb anomalies. This disorder is caused by decreased levels of EIF4A3, mostly due to an increased number of repeats at the 5'untranslated region (UTR) of EIF4A3.

## Genes
EIF4A3 (eukaryotic translation initiation factor 4A3)

## Pathways
Spliceosome (hsa03040)
mRNA surveillance pathway (hsa03015)

## Classification
Human diseases in ICD-11 classification > 20 Developmental anomalies > Multiple developmental anomalies or syndromes > LD2F  Syndromes with multiple structural anomalies, without predominant body system involvement

## Comment
The triad of micrognathia, glossoptosis, and resultant airway obstruction is known as Robin sequence.

## Cross-references
ICD-11: LD2F.1Y
MeSH: C535677
OMIM: 268305

## References
Favaro FP et al. A noncoding expansion in EIF4A3 causes Richieri-Costa-Pereira syndrome, a craniofacial disorder associated with limb defects. Am J Hum Genet 94:120-8 (2014) doi:10.1016/j.ajhg.2013.11.020
Hsia GSP et al. Complexity of the 5' Untranslated Region of EIF4A3, a Critical Factor for Craniofacial and Neural Development. Front Genet 9:149 (2018) doi:10.3389/fgene.2018.00149
Evans KN et al. Robin sequence: from diagnosis to development of an effective management plan. Pediatrics 127:936-48 (2011) doi:10.1542/peds.2010-2615
